hp26695 (BioModels MODEL2404260001): Valine, leucine and isoleucine degradation
Organism: an unnamed organism
5 reactions and 4 genes.
The model assigns no subsystems; reactions are grouped by the KEGG pathway of their KEGG reaction, so a group may be only a fragment of its pathway.

1. Acetyl-CoA C-acetyltransferase, EC 2.3.1.9
   2 Acetyl-CoA <-> Acetoacetyl-CoA + Coenzyme A  (cytosol)
   Genes: HP0690
   KEGG R00238

2. Isoleucine transaminase, EC 2.6.1.42
   2-Oxoglutarate + L-Isoleucine <-> (S)-3-Methyl-2-oxopentanoate + L-Glutamate  (cytosol)
   Genes: ilvE
   KEGG R02199

3. Leucine transaminase, EC 2.6.1.42, 2.6.1.6, 2.6.1.67
   2-Oxoglutarate + L-Leucine -> 4-Methyl-2-oxopentanoate + L-Glutamate  (cytosol)
   Genes: ilvE
   KEGG R01090

4. 3-oxoacid CoA-transferase (Succinyl-CoA: acetoacetate), EC 2.8.3.5
   Acetoacetate + Succinyl-CoA -> Acetoacetyl-CoA + Succinate  (cytosol)
   Genes: scoA and scoB
   KEGG R00410

5. Valine transaminase, EC 2.6.1.42, 2.6.1.6
   2-Oxoglutarate + L-Valine -> 3-Methyl-2-oxobutanoate + L-Glutamate  (cytosol)
   Genes: ilvE
   KEGG R01214

Genes: HP0690, ilvE, scoA, scoB